Organism: Homo sapiens
Source: iPTMnet

Substrates (phosphorylation sites) (1):
- CDKN1A (cyclin dependent kinase inhibitor 1A): S146 (SIGNOR); PMID 31575057

Enzyme: PLCG1 (phospholipase C gamma 1)
